Chlorpyrifos
Oncorhynchus mykiss, Comparative Toxicogenomics Database, MeSH D004390

Chlorpyrifos results in increased expression of mRNA:
- CASP3B, CASP9, IL6, NR3C1, TNF (PMID 33031985)
- GSTP1 (PMID 29304407)

Chlorpyrifos results in decreased activity of protein:
- FAAH, MGLL (PMID 31359069)
- ACHE (PMID 30012402)
- CYP1A1 (PMID 15734586)

Chlorpyrifos results in decreased expression of mRNA:
- CASP8, CASPA (PMID 33031985)

Interactions in context:
- Chlorpyrifos inhibits the reaction [Petroleum results in increased expression of AR-BETA mRNA] (PMID 33031985)

Effects on cell and tissue processes:
- [Chlorpyrifos results in increased negative regulation of hydrolase activity] which results in decreased carboxylic ester hydrolase activity, in Liver (PMID 30012402)
- Chlorpyrifos affects fatty acid metabolic process, in Brain (PMID 31359069)
- [Chlorpyrifos results in increased positive regulation of transferase activity] which results in increased glutathione transferase activity, in Liver (PMID 30012402)
- Chlorpyrifos results in increased negative regulation of hydrolase activity, in Liver (PMID 30012402)
- Chlorpyrifos results in increased negative regulation of monooxygenase activity, in Liver (PMID 30012402)
- Chlorpyrifos inhibits the reaction [[Water co-treated with Salts] results in increased negative regulation of thyroid hormone generation], in Serum (PMID 29304407)
- Chlorpyrifos inhibits the reaction [[[Water co-treated with Salts] results in increased negative regulation of thyroid hormone generation] which results in decreased secretion of Thyroxine], in Serum (PMID 29304407)
- Chlorpyrifos affects phospholipid metabolic process, in Brain (PMID 31359069)
- Chlorpyrifos results in increased positive regulation of transferase activity, in Liver (PMID 30012402)
- Chlorpyrifos affects regulation of response to salt stress, in Serum (PMID 29304407)
- [Chlorpyrifos affects regulation of response to salt stress] which results in increased secretion of Thyroxine, in Serum (PMID 29304407)
- [Chlorpyrifos affects regulation of response to salt stress] which results in increased secretion of Triiodothyronine, in Serum (PMID 29304407)
- [[Water co-treated with Salts] results in decreased response to toxic substance] which results in decreased susceptibility to Chlorpyrifos, in Body Regions (PMID 29304407)
